Organism: Bos taurus
Type: enzyme
EC: 6.2.1.4, 6.2.1.5, 6.2.1.-, 6.2.1.9
General function: Energy production and conversion
Specific function: Succinyl-CoA synthetase functions in the citric acid cycle (TCA), coupling the hydrolysis of succinyl-CoA to the synthesis of either ATP or GTP and thus represents the only step of substrate-level phosphorylation in the TCA. The alpha subunit of the enzyme binds the substrates coenzyme A and phosphate, while succinate binding and specificity for either ATP or GTP is provided by different beta subunits.

Associated metabolites
Succinic acid; Succinyl-CoA

Pathways
Carbohydrate metabolism; Citric Acid Cycle (SMP0087163); Succinate from succinyl-CoA (ligase route): step 1/1; Tricarboxylic acid cycle; Warburg Effect (SMP0087270)

Protein: Succinyl-CoA ligase [GDP-forming] subunit alpha, mitochondrial (gene SUCLG1, UniProt Q58DR8, BMDBP00626)